rlc1
Schizosaccharomyces pombe, Gene Ontology annotations (PomBase)

Regulator gene: SPAC926.03, myosin II regulatory light chain Rlc1

Targets (1):
- myo2 (SPCC645.05c), myosin II heavy chain myo2: target of cytoskeletal motor regulator activity, experiment, PMID 19570908
